Pathway figure: Decreased Sensitivity of Tristetraprolin-deficient Cells to p38 Inhibitors Suggests the Involvement of Tristetraprolin in the p38 Signaling Pathway
Paper: Decreased Sensitivity of Tristetraprolin-deficient Cells to p38 Inhibitors Suggests the Involvement of Tristetraprolin in the p38 Signaling Pathway. Ester Carballo, et al. J Biol Chem. ;276(45):42580-42587. PMC1351389, F8

Caption: Model of p38 inhibition on the regulation of LPS-stimulated TNF secretion in WT and TTPKO macrophages. This model depicts the hypothetical actions of p38 to stimulate the phosphorylation of TTP by p38, either directly or indirectly, and a subsequent effect of this phosphorylation to decrease TTP binding to the TNFα mRNA ARE and increase the stability of the mRNA, leading to increased TNFα secretion (A1). In the presence of p38 inhibitors in the normal cells (A2), dephosphorylated TTP binds more avidly to the TNFα mRNA ARE, promoting destruction of the mRNA and decreased TNFα secretion. In the KO cells, TNFα mRNA is constitutively stabilized in the absence of TTP, and thus activation of p38 has relatively little effect on the mRNA stability (Fig. 8B); TNFα secretion is thus elevated both in the absence (B3) and the presence (B4) of the inhibitors. Both inhibitors are abbreviated SB. + denotes activation of a pathway; – denotes inhibition of a pathway. ↑ and ↓ represent increase and decrease, respectively.
